Relations of Homo sapiens PRAMEF4 in Comparative Toxicogenomics Database, through Pathway Commons

PRAMEF4 is affected by benzo[a]pyrene [PMID 27901495]; butanal [PMID 26079696]; propanal [PMID 26079696].